Oligomerisation of dihydrolipoamide acetyltransferase (DLAT), increased
Key event 2340, AOP-Wiki

Level of organisation: Molecular
Upstream events: Intracellular copper, increased
Downstream events: Proteostasis, impaired; Tricarboxylic acid (TCA) cycle, disrupted

Part of:
- Increase of intracellular copper leading to cuproptosis via interference with energy metabolism (AOP 590, as key event)